Methionine and cysteine metabolism in an organism that the file does not name
Subsystem of Published model iCR744, a genome-scale metabolic model of an organism that the file does not name. It holds 1 reaction and 1 gene.
The model file names no subsystems; reactions are grouped by the subsystem or pathway that their identifiers have in BiGG, VMH, KEGG or MetaCyc, so a group may be only a fragment of its pathway.

1. adenosylhomocysteinase
   ahcys + h2o <-> adn + hcys-L  (cytoplasm)
   Genes: Rfer_0652